Reaction: NAD+ + (-)-Quinate <-> NADH + H+ + (-)-3-Dehydroquinate (SABIO-RK)

Lactobacillus plantarum: hydroxycyclohexanecarboxylate dehydrogenase (EC 1.1.1.166). Source: A new nicotinamide-adenine dinucleotide-dependent hydroaromatic dehydrogenase of Lactobacillus plantarum and its role in formation of (minus)t-3,t-4-dihydroxycyclohexane-c-1-carboxylate (PMID 4375976).
  (-)-Quinate + NAD+ => H+ + (-)-3-Dehydroquinate + NADH; pH 10, 25 °C; Km((-)-Quinate) 0.00085 M, concentration(NAD+) 0.00125 M, concentration((-)-Quinate) 0.0125 M, Km(NAD+) 0.00045 M